Pathway figure: Metabolic Regulation of Cardiac Regeneration
Paper: Metabolic Regulation of Cardiac Regeneration. Xuewen Duan, et al. Front Cardiovasc Med. 2022;9:933060. PMC9304552, F3
Text mining of the figure suggests these Homo sapiens genes: CTNNB1, ERBB2, ERBB4, MTOR, PITX2, PCK2, OGA, PPARA, ACSL1, NAMPT, MCAT, PDK4, PDK3
Text mining of the figure suggests these Mus musculus genes: Ctnnb1, Erbb2, Erbb4, Mtor, Cpt2, Pitx2, Pck2, Oga, Ppara, Acsl1, Nampt, Mcat, Pdk4, Pdk3, H2-S

Caption: Major metabolic pathways and signaling pathways in heart regeneration after cardiac injury. Glucose metabolism (blue), fatty acid metabolism (purple), BCAA metabolism (orange), and biosynthetic pathways (green background). The boxed section shows the factors affecting the metabolic pathways. Wnt/β-catenin pathway and Nrg1-ErbB pathway affect the metabolism of heart regeneration. Acetyl-CoA is the final effector of these three metabolism pathways (fatty acid oxidation, glycolysis, and amino acid metabolism) and regulates the initiation of the TCA cycle. GLUT, glucose transporter type; Glucose-6-P, glucose-6-phosphate; Fructose-6-P, fructose-6-phosphate; Glyceraldehyde-3-P, glyceraldehyde-3-phosphate; PFK, phosphofructokinase; PKM2, M2-pyruvate kinase; PDK, pyruvate dehydrogenase kinase; PDH, pyruvate dehydrogenase; CD36, cluster of differentiation; FAT, fatty acid transport carrier; CPT, carnitine palmitoyltransferase; BCAAs, branched-chain amino acids; BCAT, branched-chain amino acid transferase; BCKA, branched-chain alpha-keto acids; BCKDH, branched-chain alpha-keto acid dehydrogenase; mTOR, mammalian target of rapamycin; TCA, tricarboxylic acid cycle; SDH, succinate dehydrogenase; αKG, α-ketoglutarate; ROS, reactive oxygen species; H2S, hydrogen sulfide; NAC, N-acetylcysteine; NAMPT, nicotinamide phosphoribosyltransferase; PAG, propargylglycine; mCAT, mitochondrial catalase; Pitx2, paired-liked homeodomain transcription factor 2; Nrf2, nuclear factor-erythroid-2-related factor 2; CDK, cyclin-dependent kinases; HBP, hexosamine biosynthesis pathway; Pck2, phosphoenolpyruvate carboxykinase 2; OGA, O-GlcNAcase. The yellow sun represents the promotion of heart regeneration, while the red lightning represents the inhibition of heart regeneration.
